EC 3.2.1.23: beta-galactosidase (BRENDA) (part 12 of 15)
Reaction: beta-D-galactopyranosyl-(1-4)-beta-D-galactopyranosyl-(1-6)-beta-D-galactopyranosyl-(1-3)-beta-D-galactopyranose + 3 H2O = 4 beta-D-galactopyranose

Dwevedi, A.; Kayastha, A.M. A beta-galactosidase from pea seeds (PsBGAL): Purification, stabilization, catalytic energetics, conformational heterogeneity, and its significance (2009), J. Agric. Food Chem., 57, 7086-7096.
Organisms: Pisum sativum
Substrates and products: 2-nitrophenyl alpha-D-galactopyranoside + H2O -> 2-nitrophenol + alpha-D-galactopyranose (1.62% relative activity compared to 2-nitrophenyl-beta-D-galactopyranoside); 2-nitrophenyl beta-D-galactopyranoside + H2O -> 2-nitrophenol + beta-D-galactopyranose (100% activity); 2-nitrophenyl beta-D-glucopyranoside + H2O -> 2-nitrophenol + D-glucopyranose (3.27% relative activity compared to 2-nitrophenyl-beta-D-galactopyranoside); 2-nitrophenyl-alpha-D-mannopyranoside + H2O -> 2-nitrophenol + alpha-D-mannopyranose (0.31% relative activity compared to 2-nitrophenyl-beta-D-galactopyranoside); 3-nitrophenyl beta-D-galactopyranoside + H2O -> 3-nitrophenol + beta-D-galactopyranose (0.13% relative activity compared to 2-nitrophenyl-beta-D-galactopyranoside); 4-nitrophenyl beta-D-galactopyranoside + H2O -> 4-nitrophenol + beta-D-galactopyranose (34.49% relative activity compared to 2-nitrophenyl-beta-D-galactopyranoside); 4-nitrophenyl beta-D-glucopyranoside + H2O -> 4-nitrophenol + D-glucopyranose (0.47% relative activity compared to 2-nitrophenyl-beta-D-galactopyranoside); 4-nitrophenyl beta-D-glucuronide + H2O -> 4-nitrophenol + beta-D-glucuronic acid (0.69% relative activity compared to 2-nitrophenyl-beta-D-galactopyranoside); 4-nitrophenyl beta-D-mannopyranoside + H2O -> 4-nitrophenol + beta-D-mannopyranose (0.9% relative activity compared to 2-nitrophenyl-beta-D-galactopyranoside); 4-nitrophenyl beta-D-xylopyranoside + H2O -> 4-nitrophenol + beta-D-xylopyranose (0.31% relative activity compared to 2-nitrophenyl-beta-D-galactopyranoside); 4-nitrophenyl beta-L-arabinoside + H2O -> 4-nitrophenol + beta-L-arabinose (0.21% relative activity compared to 2-nitrophenyl-beta-D-galactopyranoside); 4-nitrophenyl-2-acetamido-2-deoxy-beta-D-glucopyranoside + H2O -> 4-nitrophenol + 2-acetamido-2-deoxy-beta-D-glucopyranose (1.18% relative activity compared to 2-nitrophenyl-beta-D-galactopyranoside); 4-nitrophenyl-alpha-D-galactopyranoside + H2O -> 4-nitrophenol + alpha-D-galactopyranose (0.51% relative activity compared to 2-nitrophenyl-beta-D-galactopyranoside); 4-nitrophenyl-alpha-D-galactopyranoside + H2O -> 4-nitrophenol + alpha-D-galactopyranose (0.9% relative activity compared to 2-nitrophenyl-beta-D-galactopyranoside); 4-nitrophenyl-alpha-L-arabinoside + H2O -> 4-nitrophenol + alpha-L-arabinose (0.74% relative activity compared to 2-nitrophenyl-beta-D-galactopyranoside); lactose + H2O -> D-glucose + D-galactose (11.7% relative activity compared to 2-nitrophenyl-beta-D-galactopyranoside); pectic polysaccharides + H2O -> ? (1.27% relative activity compared to 2-nitrophenyl-beta-D-galactopyranoside); xyloglucan + H2O -> ? (structural xyloglucans show 0.57% relative activity compared to 2-nitrophenyl-beta-D-galactopyranoside, reserve xyloglucans show 1.8% relative activity compared to 2-nitrophenyl-beta-D-galactopyranoside)
Activators (+): cetyltrimethylammonium bromide (148% relative activity at 0.25% (v/v)); EDTA (127.3% relative activity at 0.02 mM); NaCl (123.47% relative activity at 50 mM); NaF (132.65% relative activity at 10 mM)
Inhibitors (-): Ca2+ (88.29% residual activity at 1 mM); D-galactose (50% residual activity at 10 mM); Mg2+ (85.18% residual activity at 1 mM); not affected by methylmannoside; SDS (12.69% residual activity at 0.1% (w/v)); Triton X-100 (61% residual activity at 10% (v/v))
Ki: 4.5 mM for D-galactose
IC50: 10 mM for D-galactose
KM: 0.97 mM for 2-nitrophenyl beta-D-galactopyranoside (in 50 mM glycine-HCl, pH 3.2, at 37°C); 3.03 mM for lactose (in 50 mM sodium acetate-acetic acid, pH 4.0, at 37°C)
kcat: 55.1 s-1 for lactose (in 50 mM sodium acetate-acetic acid, pH 4.0, at 37°C); 293.9 s-1 for 2-nitrophenyl beta-D-galactopyranoside (in 50 mM glycine-HCl, pH 3.2, at 37°C)
kcat/KM: 18.18 mM-1 s-1 for lactose (in 50 mM sodium acetate-acetic acid, pH 4.0, at 37°C); 302.9 mM-1 s-1 for 2-nitrophenyl beta-D-galactopyranoside (in 50 mM glycine-HCl, pH 3.2, at 37°C)
Specific activity: 0.085 µmol/min/mg (crude extract, at 37°C); 77.33 µmol/min/mg (after 910fold purification, at 37°C)
Source tissue: seed
Post-translational modification: glycoprotein
Molecular weight: 54200 Da (deglycosylated enzyme, SDS-PAGE); 55000 Da (purified enzyme, SDS-PAGE); 228000 Da (purified enzyme, at pH 5.0, gel filtration)
pH optimum: 3.2 (for hydrolysis of 2-nitrophenyl beta-D-galactopyranoside); 4 (for hydrolysis of lactose)
Temperature optimum: 60 °C
pI: 8.8 (purified enzyme, isoelectric focusing)
Thermal stability: 40-60 °C (the enzyme retains 86.26% of its activity when kept for 10 min at 40°C however it loses 90.85% of its activity at 50°C and 94.89% at 60°C)
Stability: dilute purified BGAL preparation with a protein concentration less than 0.1 mg/ml is unstable with a t1/2 of about 13 h at 4°C and pH 5.0, at a protein concentration of 0.1 mg/ml the enzyme has a t1/2 of about 10 days at 4°C and pH 5.0
Storage: 4°C, crude preparation, 1 week, the enzyme remains fairly stable with a residual activity of more than 60%
Purification: ammonium sulfate precipitation, octyl Sepharose column chromatography, and DEAE-Sephacel gel filtration
Names used: BGAL

Debacq-Chainiaux, F.; Erusalimsky, J.D.; Campisi, J.; Toussaint, O. Protocols to detect senescence-associated beta-galactosidase (SA-betagal) activity, a biomarker of senescent cells in culture and in vivo (2009), Nat. Protoc., 4, 1798-1806.
Organisms: Homo sapiens
Substrates and products: 5-dodecanoylaminofluorescein di-beta-D-galactopyranoside + H2O -> ?
Source tissue: lung fibroblast; senescence-associated beta-galactosidase activity is strongly associated with senescent cells, since it is not detectable in quiescent cells or terminally differentiated cells; umbilical vein endothelial cell; WI-38 cell
Names used: SA-betagal; senescence-associated beta-galactosidase

Huang, S.F.; Liu, D.B.; Zeng, J.M.; Yuan, Y.; Xiao, Q.; Sun, C.M.; Li, C.L.; Tao, K.; Wen, J.P.; Huang, Z.G.; Feng, W.L. Cloning, expression, purification, distribution and kinetics characterization of the bacterial beta-galactosidase fused to the cytoplasmic transduction peptide in vitro and in vivo (2009), Protein Expr. Purif., 68, 167-176.
Organisms: Homo sapiens
Natural substrates and products: lactose + H2O -> D-galactose + D-glucose
Substrates and products: 5-bromo-4-chloro-3-indolyl-beta-D-galactopyranoside + H2O -> 5-bromo-4-chloroindol + beta-D-galactopyranose
Localisation: cytoplasm
Molecular weight: 120800 Da (thioredoxin-His portion removed cytoplasmic transduction peptide-beta-gal recombinant protein, calculated from amino acid sequence)
pI: 5.6 (thioredoxin-His portion removed cytoplasmic transduction peptide-beta-gal recombinant protein, calculated from amino acid sequence)
Cloning: expressed in Escherichia coli BL21(DE3) cells
Purification: Ni2+-NTA agarose resin column chromatography
Names used: beta-gal; CTP-beta-gal (CTP-fused beta-galactosidase)

Fujimoto, A.; Hirano, A.; Shiraki, K. Ternary system of solution additives with arginine and salt for refolding of beta-galactosidase (2010), Protein J., 29, 161-166.
Organisms: Escherichia coli
Natural substrates and products: lactose + H2O -> D-galactose + D-glucose
Substrates and products: 2-nitrophenyl beta-D-galactopyranoside + H2O -> 2-nitrophenol + beta-D-galactose
Subunits: homotetramer (4 * 000, SDS-PAGE)
Renaturation: refolding buffer (pH 8.0) contains 10 mM MgCl2, 0.01% Tween 20, 2.5 mM dithiothreitol, and 100 mM Tris-HCl. In a binary system using only L-Arg-HCl the refolding yield of beta-gal increases with increasing concentration up to 0.2 M, in a ternary system using both 0.2 M L-Arg-HCl and another salt, the refolding yield increases up to 1.5fold higher than that in the binary system
Names used: beta-gal

Lo, S.; Dugdale, M.L.; Jeerh, N.; Ku, T.; Roth, N.J.; Huber, R.E. Studies of Glu-416 variants of beta-galactosidase (E. coli) show that the active site Mg2+ is not important for structure and indicate that the main role of Mg2+ is to mediate optimization of active site chemistry (2010), Protein J., 29, 26-31.
Organisms: Escherichia coli, Escherichia coli LMG194
Protein: lacZ (P00722) [Escherichia coli, Escherichia coli LMG194]
Natural substrates and products: lactose + H2O -> D-galactose + D-glucose [Escherichia coli, Escherichia coli LMG194]
Substrates and products: 2-nitrophenyl beta-D-galactopyranoside + H2O -> 2-nitrophenol + beta-D-galactose [Escherichia coli, Escherichia coli LMG194]
Metals and ions: Mg2+ (beta-galactosidase requires Mg2+ for full catalytic activity, one Mg2+ is at each active site but 3-4 others bind to other parts of each subunit) [Escherichia coli]
Inhibitors (-): D-galactonolactone [Escherichia coli]; D-galactose [Escherichia coli]; lactose [Escherichia coli]
Ki: 0.6 mM for D-galactonolactone (native enzyme) [Escherichia coli]; 1 mM for lactose (native enzyme) [Escherichia coli]; 4.9 mM for D-galactonolactone (mutant enzyme E416V) [Escherichia coli]; 24 mM for D-galactose (native enzyme) [Escherichia coli]; 24 mM for D-galactonolactone (mutant enzyme E416Q) [Escherichia coli]; 107 mM for lactose (mutant enzyme E416V) [Escherichia coli]; 154 mM for lactose (mutant enzyme E416Q) [Escherichia coli]; 211 mM for D-galactose (mutant enzyme E416V) [Escherichia coli]; 220 mM for D-galactose (mutant enzyme E416Q) [Escherichia coli]
KM: 0.12 mM for 2-nitrophenyl-beta-D-galactopyranoside (native enzyme) [Escherichia coli]; 9.5 mM for 2-nitrophenyl-beta-D-galactopyranoside (mutant enzyme E416V) [Escherichia coli]; 18 mM for 2-nitrophenyl-beta-D-galactopyranoside (mutant enzyme E416Q) [Escherichia coli]
kcat: 54 s-1 for 2-nitrophenyl-beta-D-galactopyranoside (mutant enzyme E416Q) [Escherichia coli]; 81 s-1 for 2-nitrophenyl-beta-D-galactopyranoside (mutant enzyme E416V) [Escherichia coli]; 620 s-1 for 2-nitrophenyl-beta-D-galactopyranoside (native enzyme) [Escherichia coli]
Variants: E416Q (the mutant enzyme does not have a Mg2+ bound at the active site even at high Mg2+ concentrations (200 mM), low catalytic activity and the pH profile is very different from that of the native enzyme) [Escherichia coli]; E416V (the mutant enzyme does not have a Mg2+ bound at the active site even at high Mg2+ concentrations (200 mM), low catalytic activity and the pH profile is very different from that of the native enzyme) [Escherichia coli]
Crystal structure: mutant enzymes E416Q and E416V [Escherichia coli]
Purification: ProBond Ni column chromatography [Escherichia coli]
Names used: beta-gal [Escherichia coli]; BGA [Escherichia coli]

Craig, D.B. Heterogeneous properties of individual molecules of beta-galactosidase from the thermophilic bacteria Geobacillus stearothermophilus (2010), Protein J., 29, 55-61.
Organisms: Geobacillus stearothermophilus
Protein: strain ATCC 12977
Substrates and products: 9H-(1,3-dichloro-9,9-dimethylacridin-2-one-7-yl)-beta-D-galactopyranoside + H2O -> ?

Juers, D.H.; Rob, B.; Dugdale, M.L.; Rahimzadeh, N.; Giang, C.; Lee, M.; Matthews, B.W.; Huber, R.E. Direct and indirect roles of His-418 in metal binding and in the activity of beta-galactosidase (E. coli) (2009), Protein Sci., 18, 1281-1292.
Organisms: Escherichia coli
Protein: lacZ (P00722)
Natural substrates and products: lactose + H2O -> D-galactose + D-glucose
Substrates and products: 2-nitrophenyl beta-D-galactopyranoside + H2O -> 2-nitrophenol + beta-D-galactose; 4-nitrophenyl beta-D-galactopyranoside + H2O -> 4-nitrophenol + beta-D-galactose
Metals and ions: Mg2+ (the active site of beta-galactosidase contains a Mg2+ ion ligated by Glu-416, His-418 and Glu-461 plus three water molecules); Na+ (the active site of beta-galactosidase contains a Na+ ion)
Inhibitors (-): 2-amino-2-deoxy-D-galactopyranose; 2-nitrophenyl 1-thio-beta-D-galactopyranoside; 2-phenylethyl 1-thio-beta-D-galactopyranoside; D-galactonolactone; D-galactose; isopropyl-thio-beta-D-galactopyranoside; L-arabinose; L-ribose; lactose
Ki: 0.002 mM for 2-phenylethyl 1-thio-beta-D-galactopyranoside (wild type enzyme, in 30 mM TES buffer, 145 mM NaCl, 0.01 mM Mg2+, pH 7.0 at 25°C); 0.025 mM for 2-nitrophenyl 1-thio-beta-D-galactopyranoside (wild type enzyme, in 30 mM TES buffer, 145 mM NaCl, 0.01 mM Mg2+, pH 7.0 at 25°C); 0.08 mM for 2-phenylethyl 1-thio-beta-D-galactopyranoside (mutant enzyme H418N, in 30 mM TES buffer, 145 mM NaCl, 0.01 mM Mg2+, pH 7.0 at 25°C); 0.08 mM for isopropyl-thio-beta-D-galactopyranoside (wild type enzyme, in 30 mM TES buffer, 145 mM NaCl, 0.01 mM Mg2+, pH 7.0 at 25°C); 0.28 mM for L-ribose (wild type enzyme, in 30 mM TES buffer, 145 mM NaCl, 0.01 mM Mg2+, pH 7.0 at 25°C); 0.4 mM for D-galactonolactone (mutant enzyme H418E, in 30 mM TES buffer, 145 mM NaCl, 0.01 mM Mg2+, pH 7.0 at 25°C); 0.4 mM for D-galactonolactone (mutant enzyme H418N, in 30 mM TES buffer, 145 mM NaCl, 0.01 mM Mg2+, pH 7.0 at 25°C); 0.64 mM for D-galactonolactone (wild type enzyme, in 30 mM TES buffer, 145 mM NaCl, 0.01 mM Mg2+, pH 7.0 at 25°C); 0.68 mM for L-ribose (mutant enzyme H418N, in 30 mM TES buffer, 145 mM NaCl, 0.01 mM Mg2+, pH 7.0 at 25°C); 0.9 mM for lactose (wild type enzyme, in 30 mM TES buffer, 145 mM NaCl, 0.01 mM Mg2+, pH 7.0 at 25°C); 1 mM for 2-amino-2-deoxy-D-galactopyranose (wild type enzyme, in 30 mM TES buffer, 145 mM NaCl, 0.01 mM Mg2+, pH 7.0 at 25°C); 1.3 mM for 2-amino-2-deoxy-D-galactopyranose (mutant enzyme H418E, in 30 mM TES buffer, 145 mM NaCl, 0.01 mM Mg2+, pH 7.0 at 25°C); 1.4 mM for L-ribose (mutant enzyme H418E, in 30 mM TES buffer, 145 mM NaCl, 0.01 mM Mg2+, pH 7.0 at 25°C); 1.4 mM for 2-amino-2-deoxy-D-galactopyranose (mutant enzyme H418N, in 30 mM TES buffer, 145 mM NaCl, 0.01 mM Mg2+, pH 7.0 at 25°C); 2-5 mM for L-arabinose (mutant enzyme H418N, in 30 mM TES buffer, 145 mM NaCl, 0.01 mM Mg2+, pH 7.0 at 25°C); 3.3 mM for D-galactose (mutant enzyme H418N, in 30 mM TES buffer, 145 mM NaCl, 0.01 mM Mg2+, pH 7.0 at 25°C); 3.4 mM for D-galactose (mutant enzyme H418E, in 30 mM TES buffer, 145 mM NaCl, 0.01 mM Mg2+, pH 7.0 at 25°C); 4.2 mM for 2-nitrophenyl 1-thio-beta-D-galactopyranoside (mutant enzyme H418N, in 30 mM TES buffer, 145 mM NaCl, 0.01 mM Mg2+, pH 7.0 at 25°C); 5 mM for isopropyl-thio-beta-D-galactopyranoside (mutant enzyme H418N, in 30 mM TES buffer, 145 mM NaCl, 0.01 mM Mg2+, pH 7.0 at 25°C); 5.1 mM for lactose (mutant enzyme H418N, in 30 mM TES buffer, 145 mM NaCl, 0.01 mM Mg2+, pH 7.0 at 25°C); 8.4 mM for 2-nitrophenyl 1-thio-beta-D-galactopyranoside (mutant enzyme H418E, in 30 mM TES buffer, 145 mM NaCl, 0.01 mM Mg2+, pH 7.0 at 25°C); 10 mM for 2-phenylethyl 1-thio-beta-D-galactopyranoside (mutant enzyme H418E, in 30 mM TES buffer, 145 mM NaCl, 0.01 mM Mg2+, pH 7.0 at 25°C); 13 mM for lactose (mutant enzyme H418E, in 30 mM TES buffer, 145 mM NaCl, 0.01 mM Mg2+, pH 7.0 at 25°C); 21 mM for D-galactose (wild type enzyme, in 30 mM TES buffer, 145 mM NaCl, 0.01 mM Mg2+, pH 7.0 at 25°C); 85 mM for isopropyl-thio-beta-D-galactopyranoside (mutant enzyme H418E, in 30 mM TES buffer, 145 mM NaCl, 0.01 mM Mg2+, pH 7.0 at 25°C); 130 mM for L-arabinose (mutant enzyme H418E, in 30 mM TES buffer, 145 mM NaCl, 0.01 mM Mg2+, pH 7.0 at 25°C); 220 mM for L-arabinose (wild type enzyme, in 30 mM TES buffer, 145 mM NaCl, 0.01 mM Mg2+, pH 7.0 at 25°C)
KM: 0.04 mM for 4-nitrophenyl beta-D-galactopyranoside (mutant enzyme H418N, in 30 mM TES buffer, 0.01 mM Mg2+, 150 mM Na+, pH 7.0 at 25°C); 0.04 mM for 2-nitrophenyl beta-D-galactopyranoside (wild type enzyme, in 30 mM TES buffer, 145 mM NaCl, pH 7.0 at 25°C); 0.06 mM for 2-nitrophenyl beta-D-galactopyranoside (mutant enzyme H418N, in 30 mM TES buffer, 0.01 mM Mg2+, 150 mM Na+, pH 7.0 at 25°C); 0.12 mM for 4-nitrophenyl beta-D-galactopyranoside (wild type enzyme, in 30 mM TES buffer, 145 mM NaCl, pH 7.0 at 25°C); 13.2 mM for 4-nitrophenyl beta-D-galactopyranoside (mutant enzyme H418E, in 30 mM TES buffer, 0.01 mM Mg2+, 150 mM Na+, pH 7.0 at 25°C); 20.8 mM for 4-nitrophenyl beta-D-galactopyranoside (mutant enzyme H418F, in 30 mM TES buffer, 10 mM Mg2+, 150 mM Na+, pH 7.0 at 25°C); 30.6 mM for 2-nitrophenyl beta-D-galactopyranoside (mutant enzyme H418F, in 30 mM TES buffer, 10 mM Mg2+, 150 mM Na+, pH 7.0 at 25°C); 104 mM for 2-nitrophenyl beta-D-galactopyranoside (mutant enzyme H418E, in 30 mM TES buffer, 0.01 mM Mg2+, 150 mM Na+, pH 7.0 at 25°C)
kcat: 4.9 s-1 for 2-nitrophenyl beta-D-galactopyranoside (mutant enzyme H418N, in 30 mM TES buffer, 0.01 mM Mg2+, 150 mM Na+, pH 7.0 at 25°C); 5.4 s-1 for 2-nitrophenyl beta-D-galactopyranoside (mutant enzyme H418E, in 30 mM TES buffer, 0.01 mM Mg2+, 150 mM Na+, pH 7.0 at 25°C); 5.4 s-1 for 4-nitrophenyl beta-D-galactopyranoside (mutant enzyme H418E, in 30 mM TES buffer, 0.01 mM Mg2+, 150 mM Na+, pH 7.0 at 25°C); 5.5 s-1 for 4-nitrophenyl beta-D-galactopyranoside (mutant enzyme H418N, in 30 mM TES buffer, 0.01 mM Mg2+, 150 mM Na+, pH 7.0 at 25°C); 10.3 s-1 for 4-nitrophenyl beta-D-galactopyranoside (mutant enzyme H418F, in 30 mM TES buffer, 10 mM Mg2+, 150 mM Na+, pH 7.0 at 25°C); 10.4 s-1 for 2-nitrophenyl beta-D-galactopyranoside (mutant enzyme H418F, in 30 mM TES buffer, 10 mM Mg2+, 150 mM Na+, pH 7.0 at 25°C); 90 s-1 for 2-nitrophenyl beta-D-galactopyranoside (wild type enzyme, in 30 mM TES buffer, 145 mM NaCl, pH 7.0 at 25°C); 620 s-1 for 4-nitrophenyl beta-D-galactopyranoside (wild type enzyme, in 30 mM TES buffer, 145 mM NaCl, pH 7.0 at 25°C)
Variants: H418E (the mutant shows low catalytic activity); H418F (the mutant shows low catalytic activity, the variant has reduced stability, binds Mg2+ weakly and cannot be crystallized); H418N (the mutant shows low catalytic activity)
Subunits: homotetramer (x-ray crystallography)
Crystal structure: mutant enzymes H418E and H418N
Purification: Superose 6 gel filtration and Superose 12 gel filtration
Names used: beta-gal; BGA

Rhimi, M.; Aghajari, N.; Jaouadi, B.; Juy, M.; Boudebbouze, S.; Maguin, E.; Haser, R.; Bejar, S. Exploring the acidotolerance of beta-galactosidase from Lactobacillus delbrueckii subsp. bulgaricus: an attractive enzyme for lactose bioconversion (2009), Res. Microbiol., 160, 775-784.
Organisms: Lactobacillus delbrueckii
Protein: lacZ (Q1G9Z4) (strain ATCC 11842, subspecies Lactobacillus delbrueckii bulgaricus)
Natural substrates and products: lactose + H2O -> D-galactose + D-glucose
Substrates and products: 2-nitrophenyl beta-D-galactopyranoside + H2O -> 2-nitrophenol + beta-D-galactose
Metals and ions: Co2+ (the enzyme requires 1 mM Co2+ for optimal activity and thermostability); Mg2+ (the enzyme requires 1 mM Mn2+ for optimal activity and thermostability)
Inhibitors (-): Cu2+ (1 mM Cu2+ inhibits the activity more than 13fold); EDTA (35% residual activity at 10 mM); not significantly inhibited by Fe2+, Ca2+, Mg2+, Zn2+, Ba2+, and Ni2+
KM: 0.16 mM for 2-nitrophenyl-beta-D-galactopyranoside (wild type enzyme, in 100 mM sodium acetate buffer pH 5.5, at 45°C); 0.17 mM for 2-nitrophenyl-beta-D-galactopyranoside (mutant enzyme E491A, in HEPES buffer pH 6.5, at 45°C); 0.94 mM for lactose (mutant enzyme E491A, in HEPES buffer pH 6.5, at 45°C); 0.98 mM for lactose (wild type enzyme, in 100 mM sodium acetate buffer pH 5.5, at 45°C)
kcat: 45.7 s-1 for lactose (wild type enzyme, in 100 mM sodium acetate buffer pH 5.5, at 45°C); 46.3 s-1 for lactose (mutant enzyme E491A, in HEPES buffer pH 6.5, at 45°C); 47.2 s-1 for 2-nitrophenyl-beta-D-galactopyranoside (wild type enzyme, in 100 mM sodium acetate buffer pH 5.5, at 45°C); 49.2 s-1 for 2-nitrophenyl-beta-D-galactopyranoside (mutant enzyme E491A, in HEPES buffer pH 6.5, at 45°C)
kcat/KM: 46.6 mM-1 s-1 for lactose (wild type enzyme, in 100 mM sodium acetate buffer pH 5.5, at 45°C); 47 mM-1 s-1 for lactose (mutant enzyme E491A, in HEPES buffer pH 6.5, at 45°C); 289.4 mM-1 s-1 for 2-nitrophenyl-beta-D-galactopyranoside (mutant enzyme E491A, in HEPES buffer pH 6.5, at 45°C); 295 mM-1 s-1 for 2-nitrophenyl-beta-D-galactopyranoside (wild type enzyme, in 100 mM sodium acetate buffer pH 5.5, at 45°C)
Variants: E491A (the mutant shows wild type optimal temperature, but displays an optimal pH at 6.5-7.0)
Subunits: homotetramer (4 * 110000, SDS-PAGE)
Molecular weight: 110000 Da (4 * 110000, SDS-PAGE); 400000 Da (gel filtration)
pH optimum: 5-5.5
Temperature optimum: 35-50 °C
pH stability: 5.5 (the wild type protein retains about 90% of its activity after 32 h at pH 5.5. At pH 5.0 and 6.0 the enzyme conserves more than 50% of its initial activity after 32 h of incubation, at pH 4.5, 6.5, 7.0 and 7.5 the enzyme half-lives are 24, 28, 20 and 18 h respectively)
Thermal stability: 40-65 °C (the wild-type beta-galactosidase is fully stable at 40°C and 45°C for 16 h, respectively. At temperatures of 50, 55, 60 and 65°C wild type enzyme half-lives are 6, 3, 1.5 and 0.4 h respectively. Above 65°C occurs rapid inactivation with or without divalent ions)
Cloning: expressed in Escherichia coli MRS32 cells
Purification: ammonium sulfate precipitation and fast-performance liquid chromatography using an anion-exchange column equilibrated with 100 mM sodium acetate buffer (pH 5.5)
Application: food industry (the enzyme is used for hydrolysis of lactose extracted from whey or milk)
Names used: beta-gal; BGA

Li, W.; Wang, G.; Zeng, J.; Zhang, D.; Zhang, H.; Chen, X.; Chen, Y.; Li, K. Differential transcription-activating capability of NS1 proteins from different influenza virus subtypes expressed in yeast (2009), Sci. China C Life Sci., 52, 545-550.
Organisms: Saccharomyces cerevisiae, Saccharomyces cerevisiae Y187
Substrates and products: 2-nitrophenyl beta-D-galactopyranoside + H2O -> 2-nitrophenol + beta-D-galactose [Saccharomyces cerevisiae, Saccharomyces cerevisiae Y187]
Expression: up-regulated (strain Y187 cotransformed with pGBKLam+pGADT7-T plasmids, those harboring BK11+AD, BK51+AD, or BK92+AD plasmids show remarkably elevated beta-galactosidase activities) [Saccharomyces cerevisiae]
Names used: beta-gal [Saccharomyces cerevisiae]

Stano, J.; Siekel, P.; Neubert, K.; Micieta, K. Study of gherkin lactase in cell culture and in seedlings (2011), Acta Histochem., 113, 631-635.
Organisms: Cucumis sativus
Protein: cultivar Palava
Substrates and products: 1-naphthyl beta-D-galactopyranoside + H2O -> 1-naphthol + beta-D-galactopyranose; 2-nitrophenyl beta-D-galactopyranoside + H2O -> 2-nitrophenol + beta-D-galactopyranose (The enzyme hydrolysis of 2-nitrophenyl beta-D-galactopyranoside is linear within 3.5 h reaching 60-65% of substrate conversion, than practically stops); lactose + H2O -> D-galactose + D-glucose
Inhibitors (-): D-galactose (2% residual activity at 50 mM and 86% residual activity at 0.1 mM (purified lactase)); glucose (82% residual activity at 100 mM and 95% residual activity at 20 mM (purified lactase)); lactose (92% residual activity at 50 mM and 97% residual activity at 20 mM (purified lactase)); melibiose (44% residual activity at 100 mM and 86% residual activity at 0.1 mM (purified lactase); 44% residual activity at 100 mM and 86% residual activity at 10 mM (purified lactase)); not inhibited by fructose, maltose and saccharose; raffinose (53% residual activity at 200 mM and 95% residual activity at 20 mM (purified lactase)); stachyose (90% residual activity at 100 mM and 79% residual activity at 10 mM (purified lactase))
Specific activity: 0.025 µmol/min/mg (crude homogenate, at pH 4.8, 60°C); 0.27 µmol/min/mg (after 11.1fold purification, at pH 4.8, 60°C)
Source tissue: seedling
pH optimum: 4.8
Temperature optimum: 56 °C (in permeabilized cell suspension); 60 °C (in immobilized cell suspension)
Purification: ammonium sulfate precipitation and Sephadex G-100 gel filtration
Names used: gherkin lactase

Ghatak, A.; Guha, A.K.; Ray, L. Beta-D-galactosidase from Enterobacter cloacae: production and some physicochemical properties (2010), Appl. Biochem. Biotechnol., 162, 1678-1688.
Organisms: Enterobacter cloacae
Substrates and products: 2-nitrophenyl beta-D-galactopyranoside + H2O -> 2-nitrophenol + beta-D-galactose
Metals and ions: Cu2+; Fe3+; K+; Mg2+ (stimulates activity); Sn2+; Zn2+
Activators (+): cetyl trimethyl ammonium bromide
Inhibitors (-): EDTA
KM: 2.805 mM for 2-nitrophenyl beta-D-galactopyranoside (pH 9, 50°C, Vmax: 0.03745 mM/min/mg)
pH optimum: 9
Temperature optimum: 50 °C
Thermal stability: 55 °C (retains its activity for up to 1 h)
Names used: beta-galactosidase

Hu, X.; Robin, S.; OConnell, S.; Walsh, G.; Wall, J.G. Engineering of a fungal beta-galactosidase to remove product inhibition by galactose (2010), Appl. Microbiol. Biotechnol., 87, 1773-1782.
Organisms: Aspergillus niger
Protein: B6HYI9
Substrates and products: 2-nitrophenyl beta-D-galactopyranoside + H2O -> 2-nitrophenol + beta-D-galactose
Inhibitors (-): D-galactose
Ki: 0.76 mM for D-galactose (wild-type, pH 5.5, 42°); 6.46 mM for D-galactose (mutant S259F/P261T/L262S/G263S, pH 5.5, 42°)
KM: 2.21 mM for 2-nitrophenyl beta-D-galactopyranoside (wild-type, pH 5.5, 42°); 3.76 mM for 2-nitrophenyl beta-D-galactopyranoside (mutant S259F/P261T/L262S/G263S, pH 5.5, 42°)
Variants: S259F/P261T/L262S/G263S (mutant shows slightly reduced affinity for substrate (Km: 3.76 mM), 8.5fold reduction in inhibition by galactose, maximal activity lower than wild-type, pH stability lower than wild-type)
pH optimum: 2.5 (wild-type); 4.5 (mutant S259F/P261T/L262S/G263S)
Cloning: expressed in Pichia pastoris as a His-tagged fusion protein
Purification: using Ni-NTA chromatography
Names used: beta-galactosidase

Wang, K.; Li, G.; Yu, S.Q.; Zhang, C.T.; Liu, Y.H. A novel metagenome-derived beta-galactosidase: gene cloning, overexpression, purification and characterization (2010), Appl. Microbiol. Biotechnol., 88, 155-165.
Organisms: uncultured soil bacterium
Protein: a metagenomic library from topsoil of Daqing oil field of Heilongjiang Province in China is constructed for the screening of clones with beta-galactosidase activity
Natural substrates and products: lactose + H2O -> D-galactose + D-glucose
Substrates and products: 2-nitrophenyl beta-D-galactopyranoside + H2O -> 2-nitrophenol + beta-D-galactose; 4-nitrophenyl beta-D-arabinoside + H2O -> 4-nitrophenol + beta-D-arabinose; 4-nitrophenyl beta-D-galactopyranoside + H2O -> 4-nitrophenol + beta-D-galactose; 4-nitrophenyl beta-D-glucuronide + H2O -> 4-nitrophenol + beta-D-glucuronate; 4-nitrophenyl beta-D-mannoside + H2O -> 4-nitrophenol + beta-D-mannose
Metals and ions: Ca2+ (slightly stimulates activity); K+ (slightly stimulates activity); Na+ (slightly stimulates activity)
Inhibitors (-): Cu2+ (inhibitory effect); Zn2+ (inhibitory effect)
KM: 1.71 mM for 2-nitrophenyl beta-D-galactopyranoside (pH 7, 38°C); 3.4 mM for 2-nitrophenyl beta-D-galactopyranoside (pH 7, 20°C); 4.7 mM for 2-nitrophenyl beta-D-galactopyranoside (pH 7, 10°C); 6.3 mM for 2-nitrophenyl beta-D-galactopyranoside (pH 7, 5°C); 12.2 mM for lactose (pH 7, 38°C); 17.6 mM for lactose (pH 7, 20°C); 27.1 mM for lactose (pH 7, 10°C); 58.6 mM for lactose (pH 7, 5°C)
kcat: 2-3.7 s-1 for 2-nitrophenyl beta-D-galactopyranoside (pH 7, 5°C); 33 s-1 for lactose (pH 7, 10°C); 53 s-1 for lactose (pH 7, 5°C); 66.7 s-1 for 2-nitrophenyl beta-D-galactopyranoside (pH 7, 10°C); 92 s-1 for lactose (pH 7, 20°C); 141 s-1 for lactose (pH 7, 38°C); 149 s-1 for 2-nitrophenyl beta-D-galactopyranoside (pH 7, 20°C); 386 s-1 for 2-nitrophenyl beta-D-galactopyranoside (pH 7, 38°C)
kcat/KM: 0.9 mM-1 s-1 for lactose (pH 7, 5°C); 1.21 mM-1 s-1 for lactose (pH 7, 10°C); 3.7 mM-1 s-1 for 2-nitrophenyl beta-D-galactopyranoside (pH 7, 5°C); 5.23 mM-1 s-1 for lactose (pH 7, 20°C); 11.6 mM-1 s-1 for lactose (pH 7, 38°C); 14.2 mM-1 s-1 for 2-nitrophenyl beta-D-galactopyranoside (pH 7, 10°C); 43.7 mM-1 s-1 for 2-nitrophenyl beta-D-galactopyranoside (pH 7, 20°C); 226 mM-1 s-1 for 2-nitrophenyl beta-D-galactopyranoside (pH 7, 38°C)
Specific activity: 25.4 µmol/min/mg (38°C, pH 7, substrate: lactose); 243 µmol/min/mg (38°C, pH 7, substrate: 2-nitrophenyl-beta-D-galactopyranoside)
Molecular weight: 78600 Da (calculated from cDNA); 90000 Da (His-tagged fusion protein, SDS-PAGE)
pH optimum: 7
pH range: 6-8 (80% activity)
Temperature optimum: 38 °C
Temperature range: 20 °C (11% activity at 0°C, 54% activity at 20°C)
Thermal stability: 20-45 °C (ZD410 is stable up to 30°C and has only 17% of its activity at 45°C. It is completely inactivated at 50°C)
Cloning: expressed in Pichia pastoris as a His-tagged fusion protein
Names used: beta-galactosidase; ZD410

Geng, Y.Q.; Guan, J.T.; Xu, X.H.; Fu, Y.C. Senescence-associated beta-galactosidase activity expression in aging hippocampal neurons (2010), Biochem. Biophys. Res. Commun., 396, 866-869.
Organisms: Rattus norvegicus
Source tissue: hippocampus (The activity of SA-beta-GAL doubles in hippocampal pyramidal cells of the CA3 region in rats between 6 and 18 months, and reaches 50.76% positive at 24 months. The activity of SA-beta-GAL also increases as a function of time upon prolonged culture of cultured hippocampal neurons with 95% of cells being SA-beta-GAL-positive at 20 days in vitro)
Names used: SA-beta-GAL; senescence-associated beta-galactosidase

Craig, D.B.; Haslam, A.M.; Coombs, J.M.; Nichols, E.R. Kinetic studies of unmodified individual Escherichia coli beta-galactosidase molecules in free solution (2010), Biochem. Cell Biol., 88, 451-458.
Organisms: Escherichia coli
Substrates and products: 9H-(1,3-dichloro-9,9-dimethylacridin-2-one-7-yl)-beta-D-galactoside + H2O -> ? (assays are performed on individual Escherichia coli beta-galactosidase molecules at 2 different concentrations of the substrate DDAO-beta-D-galactoside using a free zone capillary electrophoresis-based protocol with an in-laboratory-constructed instrument utilizing laser-induced fluorescence detection); resorufin-beta-D-galactoside + H2O -> ?
Names used: beta-galactosidase

Maischberger, T.; Leitner, E.; Nitisinprasert, S.; Juajun, O.; Yamabhai, M.; Nguyen, T.H.; Haltrich, D. beta-galactosidase from Lactobacillus pentosus: purification, characterization and formation of galacto-oligosaccharides (2010), Biotechnol. J., 5, 838-847.
Organisms: Lactiplantibacillus pentosus
Substrates and products: 2-nitrophenyl beta-D-galactopyranoside + H2O -> 2-nitrophenol + beta-D-galactose; lactose + H2O -> D-galactose + D-glucose
Metals and ions: Mg2+ (enhances activity and stability)
KM: 1.67 mM for 2-nitrophenyl beta-D-galactopyranoside (pH 6.5, 30°C); 38 mM for lactose (pH 6.5, 30°C)
kcat: 20 s-1 for lactose (pH 6.5, 30°C); 540 s-1 for 2-nitrophenyl beta-D-galactopyranoside (pH 6.5, 30°C)
kcat/KM: 0.53 mM-1 s-1 for lactose (pH 6.5, 30°C); 325 mM-1 s-1 for 2-nitrophenyl beta-D-galactopyranoside (pH 6.5, 30°C)
Specific activity: 97 µmol/min/mg (pH 6.5, 30°C, substrate: 2-nitrophenyl beta-D-galactopyranoside)
Subunits: heterodimer
Molecular weight: 35000 Da (SDS-PAGE, small subunit); 72000 Da (SDS-PAGE, large subunit); 105000 Da (SDS-PAGE)
pH optimum: 7.5 (in glycine buffer when using 2-nitrophenyl beta-D-galactopyranoside as substrate); 8 (in glycine buffer when using lactose as substrate)
Temperature optimum: 55 °C (temperature optimum for 2-nitrophenyl-beta-D-galactopyranoside)
Temperature range: 60-65 °C (temperature optimum for galactose hydrolysis)
Purification: using (NH4)2SO4 fractionation and affinity chromatography
Names used: beta-galactosidase

Zeng, Q.M.; Li, N.; Zong, M.H. Highly regioselective galactosylation of floxuridine catalyzed by beta-galactosidase from bovine liver (2010), Biotechnol. Lett., 32, 1251-1254.
Organisms: Bos taurus
Substrates and products: 3'-deoxy-5-fluorouridine + beta-D-galactose -> 3'-deoxy-5'-O-beta-D-galactosyl-5-fluorouridine (5-O-beta-D-galactosylfloxuridine is synthesized with a yield of 75% through beta-galactosidase-catalyzed transgalactosylation. Enzyme displays absolute regioselectivity toward the 5'-position of floxuridine. Reaction condition: pH 6.5, 45°C for 60 h)
Source tissue: liver
pH optimum: 6.5
Temperature optimum: 45 °C
Names used: beta-galactosidase